Leptin Receptor Compound Heterozygosity in Humans and Animal Models
Leptin Receptor Compound Heterozygosity in Humans and Animal Models. Claudia Berger, et al. Int J Mol Sci. 2021 May;22(9):4475. PMC8123313, F1

Leptin receptor structure and signaling. With the binding of leptin at its receptor, JAK2 is activated and the Y-residues phosphorylated, and STAT3 is recruited to Y1138 and phosphorylated. Activated pSTAT3 forms homodimers and translocates into the nucleus, where it promotes POMC expression and the inhibition of AGRP mediating a satiety signal. Phosphorylated JAK2 phosphorylates IRS, which activates the PI3K/AKT signaling pathway. In turn, pAKT phosphorylates FOXO1, resulting in translocation of pFOXO1 and a suppression of food intake. Phosphorylation of Y985 recruits and activates SHP2 and GRB2, which results in ERK phosphorylation, regulating energy homeostasis. NTD: N-terminal domain; CRH: cytokine receptor homology; Ig: immunoglobulin-like domain; FNIII: fibronectin type III; JAK2: Janus kinase 2; IRS: insulin receptor substrate; PI3K: phosphatidylinositol 3-OH kinase; AKT: serine-threonine kinase; SHP2: Src homology region 2 domain-containing phosphatase-2; GRB2: growth factor receptor-bound protein 2; ERK: extracellular signal-regulated kinase; STAT: signal transducer and activator of transcription; POMC: proopiomelanocortin; SOCS3: suppressor of cytokine signaling 3. Modified from Kwon et al. [].

Automatic matches of the figure's words to Homo sapiens gene names (unchecked): GRB2, FOXO1, POMC, STAT3, SOCS3, JAK2
Automatic matches of the figure's words to Mus musculus gene names (unchecked): Grb2, Foxo1, Pomc, Stat3, Socs3, Jak2
